An enzyme

[Reaction]
* 5-amino-5-(4-hydroxybenzyl)-6-(D-ribitylimino)-5,6-dihydrouracil + S-adenosyl-L-methionine = 7,8-didemethyl-8-hydroxy-5-deazariboflavin + NH3 + L-methionine + 5'-deoxyadenosine

[Reactions in KEGG]
* 5-Amino-5-(4-hydroxybenzyl)-6-(D-ribitylimino)-5,6-dihydrouracil + S-Adenosyl-L-methionine <=> 7,8-Didemethyl-8-hydroxy-5-deazariboflavin + Ammonia + L-Methionine + 5'-Deoxyadenosine (R12162)

[Substrates]
* 5-amino-5-(4-hydroxybenzyl)-6-(D-ribitylimino)-5,6-dihydrouracil; S-adenosyl-L-methionine

[Products]
* 7,8-didemethyl-8-hydroxy-5-deazariboflavin; NH3; L-methionine; 5'-deoxyadenosine

[Pathways]
* Methane metabolism (map00680)
* Metabolic pathways (map01100)
* Microbial metabolism in diverse environments (map01120)

This enzyme is 7,8-didemethyl-8-hydroxy-5-deazariboflavin synthase.
EC 4.3.1.32
Class: Lyases > Carbon-nitrogen lyases > Ammonia-lyases
Systematic name: 5-amino-5-(4-hydroxybenzyl)-6-(D-ribitylimino)-5,6-dihydrouracil ammonia-lyase (7,8-didemethyl-8-hydroxy-5-deazariboflavin-forming)
Also called: FO synthase; fbiC (gene name) (ambiguous); cofG (gene name)

[Comment]
* The enzyme produces the 7,8-didemethyl-8-hydroxy-5-deazariboflavin (FO) precursor of factor 420 (coenzyme F420), a metabolite found in methanogens and in various actinobacteria. FO is also produced by some cyanobacteria and eukaryotes. The enzyme, which forms a complex with EC 2.5.1.147, 5-amino-6-(D-ribitylamino)uracil---L-tyrosine 4-hydroxyphenyl transferase, is a radical SAM enzyme that uses the 5'-deoxyadenosyl radical to catalyse the condensation reaction.

[Orthologs]
* FO synthase (fbiC, K11779)
* 7,8-didemethyl-8-hydroxy-5-deazariboflavin synthase (cofG, K11780)

[History]
* EC 4.3.1.32 created 2010 as EC 2.5.1.77, part transferred 2018 to EC 4.3.1.32

[References]
* Decamps L et al. Biosynthesis of F0, precursor of the F420 cofactor, requires a unique two radical-SAM domain enzyme and tyrosine as substrate. J Am Chem Soc 134:18173-6 (2012) PMID:23072415
* Philmus B et al. Biosynthetic versatility and coordinated action of 5'-deoxyadenosyl radicals in deazaflavin biosynthesis. J Am Chem Soc 137:5406-13 (2015) PMID:25781338
